Type: protein
Organism: Homo sapiens

Curated causal relations that act on it:
1. OTULIN (Ubiquitin thioesterase otulin) up-regulates the quantity of [this protein] by cleavage.
  Evidence (PMID 26235645; Homo sapiens, HeLa cell): Here we provide data suggesting that two of the four mammalian ubiquitin precursors, UBA52 and UBA80, are processed mostly post-translationally whereas the other two, [this protein] and UBC, probably undergo a combination of co- and post-translational processing. Using an unbiased biochemical approach we found that UCHL3, USP9X, USP7, USP5 and Otulin/Gumby/FAM105b are by far the most active DUBs acting on these precursors.
2. USP5 (Ubiquitin carboxyl-terminal hydrolase 5) up-regulates the quantity of [this protein] by cleavage.
  Evidence (PMID 26235645; Homo sapiens, HeLa cell): Here we provide data suggesting that two of the four mammalian ubiquitin precursors, UBA52 and UBA80, are processed mostly post-translationally whereas the other two, [this protein] and UBC, probably undergo a combination of co- and post-translational processing. Using an unbiased biochemical approach we found that UCHL3, USP9X, USP7, USP5 and Otulin/Gumby/FAM105b are by far the most active DUBs acting on these precursors.

Regulated entity: UBB
Identifier: P0CG47
Protein name: Polyubiquitin-B